One subsystem of iMM904, a genome-scale metabolic model of Saccharomyces cerevisiae S288C: 13 reactions and 22 genes.

1. Aconitate hydratase, EC 4.2.1.3
   Citrate ⇌ Isocitrate  (cytosol)
   Genes: ACO1

2. Isocitrate dehydrogenase (NADP), EC 1.1.1.42
   Isocitrate + NADP+ → 2-Oxoglutarate + CO2 + NADPH  (cytosol)
   Genes: IDP2

3. Citrate synthase, EC 2.3.3.16, 2.3.3.1, 2.3.3.3
   Acetyl-CoA + H2O + Oxaloacetate → Citrate + CoA + H+  (mitochondria)
   Genes: CIT1 or CIT3

4. Aconitate hydratase, EC 4.2.1.3
   Citrate ⇌ Isocitrate  (mitochondria)
   Genes: ACO1 or ACO2

5. Isocitrate dehydrogenase  NAD, EC 1.1.1.286, 1.1.1.41
   Isocitrate + NAD+ → 2-Oxoglutarate + CO2 + NADH  (mitochondria)
   Genes: IDH1 and IDH2

6. Oxoglutarate dehydrogenase  lipoamide, EC 1.2.4.2
   2-Oxoglutarate + H+ + Lipoamide ⇌ CO2 + S Succinyldihydrolipoamide  (mitochondria)
   Genes: KGD1 and KGD2 and LPD1

7. Oxoglutarate dehydrogenase  dihydrolipoamide S succinyltransferase, EC 2.3.1.61
   CoA + S Succinyldihydrolipoamide → Dihydrolipoamide + Succinyl-CoA  (mitochondria)
   Genes: KGD1 and KGD2 and LPD1

8. Succinate  CoA ligase  ADP forming, EC 6.2.1.5
   ATP + CoA + Succinate ⇌ ADP + Phosphate + Succinyl-CoA  (mitochondria)
   Genes: LSC2 and LSC1

9. Isocitrate dehydrogenase  NADP, EC 1.1.1.42
   Isocitrate + NADP+ → 2-Oxoglutarate + CO2 + NADPH  (mitochondria)
   Genes: IDP1

10. Citrate synthase, EC 2.3.3.16, 2.3.3.1, 2.3.3.3
   Acetyl-CoA + H2O + Oxaloacetate → Citrate + CoA + H+  (peroxisome/glyoxysome)
   Genes: CIT2

11. Itaconate  CoA ligase  ADP forming   mitochondrial, EC 6.2.1.5
   ATP + CoA + Itaconate ⇌ ADP + Itaconyl CoA + Phosphate  (mitochondria)
   Genes: LSC2 and LSC1

12. Isocitrate dehydrogenase  NADP, EC 1.1.1.42
   Isocitrate + NADP+ → 2-Oxoglutarate + CO2 + NADPH  (peroxisome/glyoxysome)
   Genes: IDP3

13. Succinate dehydrogenase  ubiquinone 6   mitochondrial, EC 1.3.5.1
   Ubiquinone 6 + Succinate ⇌ Fumarate + Ubiquinol 6  (mitochondria)
   Genes: (SDH4 and SDH3 and SDH1 and SDH2) or (SDH3 and SDH1 and SDH2 and SHH4) or (SDH4 and SDH1 and SDH2 and SHH3) or (SDH4 and SDH9 and SDH3 and SDH2)

Genes: KGD1, KGD2, LPD1, ACO1, ACO2, CIT1, CIT3, CIT2, IDH1, IDH2, LSC2, LSC1, IDP2, IDP1, IDP3, SDH4, SDH3, SDH1, SDH2, SHH4, SHH3, SDH9

Subsystem: Citric Acid Cycle